# ferruginol,[reduced NADPH---hemoprotein reductase]:oxygen oxidoreductase
KEGG reaction R11989

[Equation]
Ferruginol + 3 [Reduced NADPH---hemoprotein reductase] + 3 Oxygen <=> Pisiferic acid + 3 [Oxidized NADPH---hemoprotein reductase] + 4 H2O

[Compounds]
H2O (C00001, H2O)
Oxygen (C00007, O2)
[Reduced NADPH---hemoprotein reductase] (C03024)
[Oxidized NADPH---hemoprotein reductase] (C03161)
Ferruginol (C09092, C20H30O)
Pisiferic acid (C09163, C20H28O3)

[Substrate-product pairs]
Ferruginol / Pisiferic acid (RC01952)

[Pathways]
Diterpenoid biosynthesis (map00904)
Biosynthesis of secondary metabolites (map01110)

[Enzymes]
carnosic acid synthase (EC 1.14.14.61)

[Orthologs]
carnosic acid synthase (CYP76AK6, K22638)
